# phenylpyruvate decarboxylase
EC 4.1.1.43
Class: Lyases > Carbon-carbon lyases > Carboxy-lyases
Systematic name: 3-phenyl-2-oxopropanoate carboxy-lyase (phenylacetaldehyde-forming)
Also called: phenylpyruvate carboxy-lyase; phenylpyruvate carboxy-lyase (phenylacetaldehyde-forming)

[Reaction]
- phenylpyruvate = phenylacetaldehyde + CO2

[Reactions in KEGG]
- Indolepyruvate <=> Indole-3-acetaldehyde + CO2 (R01974)
- Phenylpyruvate <=> Phenylacetaldehyde + CO2 (R01377)

[Substrates]
- phenylpyruvate

[Products]
- phenylacetaldehyde; CO2

[Pathways]
- Phenylalanine metabolism (map00360)
- Tryptophan metabolism (map00380)
- Metabolic pathways (map01100)

[Comment]
- The enzyme from the bacterium Azospirillum brasilense also acts on some other substrates, including (indol-3-yl)pyruvate, with much lower efficiency. However, it only possesses classical Michaelis-Menten kinetics with phenylpyruvate. Aliphatic 2-oxo acids longer that 2-oxohexanoate are not substrates. cf. EC 4.1.1.74, indolepyruvate decarboxylase.

[History]
- EC 4.1.1.43 created 1972

[References]
- Asakawa T et al. Enzymatic conversion of phenylpyruvate to phenylacetate. Biochim Biophys Acta 170:375-91 (1968) PMID:4303395
- Spaepen S et al. Characterization of phenylpyruvate decarboxylase, involved in auxin production of Azospirillum brasilense. J Bacteriol 189:7626-33 (2007) PMID:17766418
